Relations of Homo sapiens PARP1 in Comparative Toxicogenomics Database, through Pathway Commons (part 1 of 2)
This database curates links between chemicals and genes. Its gene-to-gene pairs are inferred by rule, often only because both genes are linked to the same chemical, so the cited papers may not show a direct effect.

PARP1 catalyses a step that precedes the step catalysed by F2 [PMID 2030746, 21767558, 35288162]; GJA1 [PMID 17687502, 21767558]; INS [PMID 21767558]; OAS1 [PMID 15732009, 21767558]; PANX1 [PMID 19213873, 21767558]; SLC18A1 [PMID 8245983, 21990073]; SLC18A2 [PMID 15475732, 21990073]; SLC22A3 [PMID 20858707, 21990073]; SLC29A4 [PMID 20858707, 21990073]; SLC6A3 [PMID 17250655, 21990073]; SLC6A4 [PMID 15972295, 16476009, 20452607, 21990073, 24841869, 29908239 and 1 more]; STXBP3 [PMID 18556422, 21990073].
PARP1 changes the state of AKT1 [PMID 25536389, 30296409]; BAD [PMID 18239155]; BID [PMID 11076827, 21990073]; CASP3 [PMID 22523229, 26335980]; CASP8; CXCL8 [PMID 15802305, 21990073]; GSK3B [PMID 25536389]; HMGB1 [PMID 25517228]; HTR1A [PMID 21990073, 30102254]; HTR1B [PMID 20204739, 21990073, 30102254]; HTR1E [PMID 21990073, 30102254]; HTR1F [PMID 21990073, 30102254]; HTR2A [PMID 16314884, 21990073]; HTR2B [PMID 9857084, 21990073, 27449567]; HTR3A [PMID 17360702, 21990073]; HTR3B [PMID 17360702, 21990073]; HTR7 [PMID 21990073]; IL12B [PMID 15802305, 21990073]; IL1B [PMID 15802305, 21990073]; IL6 [PMID 15802305, 21990073]; INSR [PMID 21031461, 25536389]; JUN [PMID 28478229]; MAP1LC3B [PMID 34826546]; MMP9 [PMID 28478229]; NR1H3 [PMID 27026705].
PARP1 changes the state of PTK2 [PMID 11886524, 21990073, 24650663]; RELA [PMID 28478229]; SLC18A2 [PMID 7912402, 21990073]; SLC6A4 [PMID 16272152, 20204739, 21990073]; TNF [PMID 15802305, 21990073]; TP53 [PMID 25533949].
PARP1 controls expression of AATF [PMID 26822515]; ABCA1 [PMID 27026705]; ATG5 [PMID 28263894]; BAX [PMID 33771647]; BCL2 [PMID 28444915, 28983606, 33771647]; BECN1 [PMID 28263894]; BRCA1 [PMID 25533949]; CASP3 [PMID 28444915]; CDKN1A [PMID 21840268]; CDKN2A [PMID 25533949, 33771647]; DNMT1; EGFL7 [PMID 32006662]; FAS [PMID 28444915]; FOXO3 [PMID 25533949]; H2AX [PMID 17505006, 26822515, 28757444]; HRAS [PMID 26047893]; HTR1A [PMID 21990073]; KRAS [PMID 28444915]; MBD2 [PMID 30448557]; MIR126; MIR155 [PMID 30448557]; MIR222 [PMID 32006662]; MMP9 [PMID 28478229, 33771647]; MT-CYB [PMID 28478229]; NAMPT [PMID 25533949].
PARP1 controls expression of RB1 [PMID 33771647]; RPA2; RUNX2 [PMID 22940495]; SESN2 [PMID 25533949]; SIRT1 [PMID 21031461, 25533949, 34826546]; SIRT6 [PMID 25533949]; TJP2 [PMID 28983606]; TNFRSF10B; TP53 [PMID 28444915, 33771647].
PARP1 controls production of ATP [PMID 21767558]; NAD [PMID 27694308, 35778544]; NADP [PMID 21447800]; NMN zwitterion [PMID 19426698]; serotonin [PMID 21990073].
PARP1 has its expression controlled by BECN1 [PMID 28063998]; BMF [PMID 25321483]; CAT [PMID 28237877]; CYP2A13 [PMID 22743290]; DAPK1 [PMID 37346933]; EHMT2 [PMID 33378118]; ERCC1 [PMID 22228707]; ERCC4 [PMID 22228707]; FMC1 [PMID 29371327]; GSK3B [PMID 23164673]; HGF [PMID 31313457]; IFNG [PMID 23011206]; IL24 [PMID 12883035]; NDRG1 [PMID 24532803]; NIPBL [PMID 35435490]; PARG [PMID 22940495]; PSME4 [PMID 32368861]; SIRT1 [PMID 31082419, 34826546]; TNFRSF10B [PMID 29800641]; TNFSF10; TP53 [PMID 36634904]; USP39 [PMID 34822033].
PARP1 has its state changed by A1CF [PMID 23263486, 31152818]; A2M [PMID 15369734, 25246272, 25720493, 27262837, 29698619]; ABCB1 [PMID 9815696, 10617675, 10704466, 10766178, 11082532, 12168845 and 92 more]; ABCB6 [PMID 21266531, 24100277]; ABCC1 [PMID 10382944, 10477740, 10648417, 10766178, 10850458, 11082532 and 74 more]; ABCC10 [PMID 10075725, 10430095, 10502406, 11774260, 14749477, 15492279 and 13 more]; ABCC11 [PMID 17286800, 20718756, 24967384, 30502384]; ABCC2 [PMID 10811113, 15126337, 15864128, 16024610, 16243822, 17286800 and 9 more]; ABCC4 [PMID 10741713, 15454390, 17286800, 21483698, 22162766, 24100277 and 4 more]; ABCG2 [PMID 10704466, 10766178, 11082532, 12780785, 14660655, 15555623 and 72 more]; ACE [PMID 14738173, 19289254]; ACE2 [PMID 35622184]; ACO2 [PMID 24100277]; ADH1B [PMID 15499379, 35158046]; ADH1C [PMID 15138216, 35158046]; ADH4 [PMID 19182438, 35158046]; ADIPOQ [PMID 18931039, 19081562, 21732360, 21990073, 24100277, 25246272 and 1 more]; ADRB2 [PMID 17369603, 19289254]; AGL [PMID 17309078, 24700805, 28478229]; AGT [PMID 10811113, 15123525, 15126337, 16024610, 16531806, 16940222 and 15 more]; AGTR1 [PMID 26599707, 27187980, 35303175]; AHR [PMID 8738555, 17309078, 17669606, 21753779, 24100277, 25831079 and 1 more]; AKR1B1 [PMID 10704466, 10766178, 15555623, 15557793, 15585644, 15870702 and 44 more]; AKR1C3 [PMID 14505808, 15228596, 15843042, 15876423, 18977016, 19010312 and 17 more]; AKR7A2 [PMID 14505808, 14660655, 15228596, 15876423, 16112521, 18977016 and 19 more].
PARP1 has its state changed by AKT1 [PMID 10075725, 16985072, 17339365, 19261616, 20386985, 21266360 and 3 more]; ALAD [PMID 16341691, 19515364, 20510440, 25728017, 29115570, 30025905 and 1 more]; ALB [PMID 11961005, 14505808, 15228596, 15876423, 18977016, 19557877 and 12 more]; ALDH16A1 [PMID 21983786, 31152818]; ALDH1A1 [PMID 14519626, 16168621, 16826196, 17387344, 21626648, 27793605 and 1 more]; ALDH1A2 [PMID 10862743, 12547725, 14519626, 16166285, 16168621, 16368932 and 9 more]; ALDH1A3 [PMID 14519626, 16168621, 16207763, 16826196, 16836633, 17387344 and 6 more]; ALDH2 [PMID 10940605, 28212632, 29115570, 35158046]; ALOX5 [PMID 10698703, 14505808, 15228596, 15876423, 18977016, 19557877 and 12 more]; ANXA1 [PMID 19289254, 21777521]; ANXA4 [PMID 24150977]; AOC3 [PMID 14505808, 15228596, 15876423, 16081681, 18977016, 19557877 and 12 more]; APEX1 [PMID 23370007, 24100277]; APP [PMID 12192006, 14505808, 15228596, 15876423, 18977016, 19464278 and 19 more]; AQP7 [PMID 11972053, 20083129, 22260869, 22387748, 23396362, 32980394]; AQP9 [PMID 10382944, 10477740, 10648417, 10850458, 11146441, 11739184 and 61 more]; AR [PMID 17325745, 24100277]; ARID5B [PMID 17286800, 24712521, 24967384, 30502384]; AS3MT [PMID 20083129, 22260869, 22387748, 22868225, 22955273, 23396362 and 6 more]; ATF3 [PMID 22003962]; ATG5 [PMID 19682553, 24100277, 30025493, 31926197, 33609687]; ATG7 [PMID 24823293, 30025493]; ATOX1 [PMID 23033007, 29115570, 32278528]; ATP13A2 [PMID 22265822, 24100277]; ATP7A [PMID 11350187, 14505808, 14985339, 15228596, 15467011, 15876423 and 24 more].
PARP1 has its state changed by ATP7B [PMID 14660655, 16112521, 16549536, 23033007, 24036456, 24368744 and 5 more]; ATXN2 [PMID 23263486, 31152818]; B2M [PMID 16841247, 21864514, 24100277, 31678598]; B3GNT4 [PMID 23263486, 31152818]; BACH1 [PMID 29115570, 36096218]; BAX [PMID 18455702]; BAZ1B [PMID 23263486, 31152818]; BBC3 [PMID 26524635, 35022897]; BCL2 [PMID 8840993, 11723234, 12170773, 15449323, 15538973, 16199534 and 9 more]; BCL2L1 [PMID 8840993, 19716835, 26397223]; BCL2L11 [PMID 17339365]; BDNF [PMID 10811113, 15126337, 16024610, 17172126]; BECN1 [PMID 21778691, 22869613, 24100277, 24875536, 25939952, 35123989]; BGN [PMID 14660655, 16112521, 24036456, 24515801, 26887594, 35234341]; BICD1 [PMID 27187980, 31846791, 35303175]; BIRC5 [PMID 36623716]; BLK [PMID 36435412]; BLVRA [PMID 15741166]; BMI1 [PMID 14660655, 16112521, 21445297, 24036456, 24100277, 24515801 and 1 more]; BMP15 [PMID 21732360, 21990073, 22366471]; BMP2 [PMID 21732360, 21990073, 23313114]; BNIP3 [PMID 25981168]; BRCA1 [PMID 22192953, 24100277, 25522274]; BRCA2 [PMID 20435105, 25642960, 25642963, 25643323, 29133916, 34616022]; BRD4 [PMID 29567272].
PARP1 has its state changed by CA1 [PMID 15966574, 16472982, 16799065, 23377617, 23720494, 24275069 and 5 more]; CALM1 [PMID 16935404]; CALY [PMID 15198987, 17603292, 19410601, 22987761, 23377617, 30753204 and 1 more]; CASP12 [PMID 24264887]; CASP3 [PMID 7774019, 16945329, 24100277]; CASP8 [PMID 21801448]; CAT [PMID 7491977, 9825118, 10899936, 11297530, 11435997, 11641398 and 50 more]; CAV1 [PMID 10811113, 15126337, 16024610, 18296501, 35622184]; CCL11 [PMID 12797483, 24100277]; CCL5 [PMID 12797483, 24100277]; CD28 [PMID 10811113, 14607919, 15126337, 16024610, 24100277]; CD36 [PMID 26844784, 31588057, 34006824, 35380827, 35934180]; CD40LG [PMID 16545138, 22295117, 24100277, 27634759]; CDH13 [PMID 27187980, 30476760, 35303175]; CDKN1A [PMID 20876807, 26687534, 28757460]; CDKN1C [PMID 26390243]; CES1 [PMID 10403056, 18499340, 18636160, 19540902, 19732952, 21049984 and 2 more]; CES2 [PMID 10403056, 19540902, 21049984, 21132278]; CFLAR [PMID 25619640, 27729209]; CGA [PMID 19501113, 20378682, 21732360, 21990073, 22285649, 22451503 and 1 more]; CGB3 [PMID 8263139, 18191855, 19368227, 20130263, 21732360, 21990073 and 3 more]; CGB5 [PMID 8263139, 18191855, 19368227, 20130263, 21732360, 21990073 and 3 more]; CGB8 [PMID 8263139, 18191855, 19368227, 20130263, 21732360, 21990073 and 3 more]; CHEK1 [PMID 24823293]; CHRNA7 [PMID 17498763, 36423730].
PARP1 has its state changed by CITED2 [PMID 21660965]; CLDN3 [PMID 23033007, 23053666, 29115570]; CLDN4 [PMID 23033007, 23053666, 29115570]; CLU [PMID 15538973]; COMT [PMID 15288375, 21732360, 21990073]; CP [PMID 20801540, 31678598]; CPD [PMID 10811113, 15126337, 16024610, 21688280]; CPS1 [PMID 10811113, 14718356, 15126337, 16024610]; CSF1 [PMID 8193360, 10811113, 15126337, 16024610]; CSF1R [PMID 7884313, 10811113, 15126337, 16024610]; CSF2 [PMID 8193360, 10811113, 14505808, 15126337, 15228596, 15876423 and 16 more]; CSF3 [PMID 10382944, 10477740, 10648417, 10850458, 11146441, 11739184 and 50 more]; CTSL [PMID 20083129, 22260869, 22387748, 23396362, 23968587, 32980394]; CXCL8 [PMID 14660655, 16112521, 19041363, 20840854, 24036456, 24515801 and 5 more]; CYP19A1 [PMID 9435150, 16024248, 16030167, 16054388, 16569475, 21259292 and 5 more]; CYP1A1 [PMID 12005112, 14505808, 14660655, 14725611, 15228596, 15276085 and 41 more]; CYP1A2 [PMID 1302044, 9454737, 12005112, 12401345, 12791511, 12814970 and 54 more]; CYP1B1 [PMID 12791511, 15276085, 15479032, 15572374, 15896711, 16243959 and 11 more]; CYP26A1 [PMID 14519626, 16168621, 16826196, 17387344, 18059332, 21626648 and 1 more]; CYP26B1 [PMID 14519626, 16168621, 16826196, 17387344, 21626648, 29379198 and 1 more]; CYP2A6 [PMID 11376561, 15896711, 15996812, 16525653, 17461495, 17982676 and 11 more]; CYP2B6 [PMID 16243959, 27187980, 29681089, 30871965, 35303175]; CYP2C18 [PMID 16243959, 30871965]; CYP2C19 [PMID 9714305, 14660655, 16112521, 16243959, 17320762, 19596284 and 13 more]; CYP2C8 [PMID 16243959, 30871965].
PARP1 has its state changed by CYP2C9 [PMID 14505808, 15228596, 15876423, 16243959, 18977016, 19557877 and 14 more]; CYP2D6 [PMID 14505808, 14660655, 15198987, 15228596, 15876423, 15932952 and 39 more]; CYP2E1 [PMID 1302044, 9454737, 10498651, 10573527, 10811113, 11929631 and 40 more]; CYP3A4 [PMID 2509067, 14505808, 14660655, 15228596, 15572374, 15876423 and 40 more]; CYP3A5 [PMID 14660655, 16112521, 16243959, 19064679, 21402134, 23288922 and 9 more]; CYP3A7 [PMID 16243959, 30871965]; CYP4A11 [PMID 14505808, 15228596, 15876423, 16243959, 18977016, 19557877 and 14 more]; DCXR [PMID 14505808, 15228596, 15876423, 18977016, 19557877, 19815691 and 12 more]; DDAH2 [PMID 10811113, 15126337, 16024610, 24100277, 32135237]; DDIT3 [PMID 21067863, 24612139, 26203587, 29981725, 31699976, 37741534]; DEK [PMID 14660655, 16112521, 17309078, 24036456, 24515801, 26887594 and 2 more]; DFFB [PMID 24100277, 31401084]; DHFR [PMID 16728583, 21310277]; DIABLO [PMID 31699976]; DICER1 [PMID 25940438]; DISC1 [PMID 15198987, 17603292, 19410601, 22987761, 23377617, 26754951]; DNMT1 [PMID 22265868]; DPP4 [PMID 15753397]; DUSP1 [PMID 19289254, 21911040]; ECT2 [PMID 27106762]; EDN1 [PMID 10811113, 11187978, 15126337, 16024610]; EGF [PMID 1502195, 15966574, 16472982, 16799065, 17805209, 19289254 and 9 more]; EGFR [PMID 19625624, 25246272]; EGR1 [PMID 12517959, 24100277]; ELANE [PMID 10843967, 11919081, 24100277].
PARP1 has its state changed by EOMES [PMID 27539959]; EPHB4 [PMID 32184358]; EPO [PMID 12200812, 14660655, 16112521, 22013135, 24036456, 24100277 and 2 more]; ERBB2 [PMID 20453058]; ERCC6 [PMID 25440059, 26712469, 27694308]; ESR1 [PMID 10811113, 15126337, 16024610, 16061840, 16785314, 17309078 and 17 more]; ESR2 [PMID 20463317, 21732360, 22965848, 24100277]; ESRRA [PMID 20351196, 21732360, 21990073, 24967384]; ESRRG [PMID 29441458, 31912162, 32357311]; F2 [PMID 2125206, 8408661, 10811113, 15126337, 16024610, 22244921 and 2 more]; FADD [PMID 12482751, 15572759, 21138480, 21362627]; FADS1 [PMID 10403056, 19540902, 21132278]; FAM66C [PMID 17309078, 28478229, 34418280]; FASLG [PMID 18977016]; FASN [PMID 18281512]; FBP1 [PMID 28624442]; FGF20 [PMID 12360478, 19289254]; FGF21 [PMID 15902306, 17309078, 28478229]; FGF8 [PMID 21732360, 21990073]; FGF9 [PMID 21732360, 21990073, 22798350]; FLOT1 [PMID 19783790, 22669515]; FLOT2 [PMID 19783790, 22669515]; FN1 [PMID 17395008, 24100277]; FOLR1 [PMID 16728583, 19732866]; FSHB [PMID 8263139, 17028438, 18535249, 19081562, 19501113, 21732360 and 13 more].
PARP1 has its state changed by FTH1 [PMID 18931039, 24100277, 31678598]; FTL [PMID 16822677, 31678598]; FTMT [PMID 21616139, 31678598]; FXN [PMID 16120311, 31678598]; G3BP1 [PMID 17309078, 28478229, 35945655]; GADD45G [PMID 23313378, 24100277]; GCLC [PMID 11673643, 12504668, 14660655, 16112521, 16599007, 16785314 and 28 more]; GCLM [PMID 10811113, 12975258, 14660655, 15126337, 16024610, 16112521 and 10 more]; GDF15 [PMID 18801729, 24440808]; GDF9 [PMID 21732360, 21990073, 22366471]; GDNF [PMID 12213621, 15198987, 17603292, 19410601, 22987761, 23377617]; GEMIN4 [PMID 27187980, 35303175]; GLRX3 [PMID 24100277]; GNAQ [PMID 26397223]; GPX1 [PMID 8824885, 14505808, 15228596, 15876423, 18977016, 19557877 and 12 more]; GRB14 [PMID 27187980, 27281273, 35303175]; GSDME [PMID 35925383]; GSK3B [PMID 14660655, 16112521, 24036456, 24515801, 25246272, 26887594]; GSS [PMID 14660655, 16112521, 18487201, 21967774, 24036456, 24515801 and 2 more]; GSTA1 [PMID 14660655, 16112521, 16890185, 18339423, 19515364, 19732952 and 6 more]; GSTM1 [PMID 14660655, 16112521, 18339423, 19515364, 19732952, 20672371 and 8 more]; GSTM2 [PMID 10905636, 19289254]; GSTM3 [PMID 10905636, 19289254]; GSTO1 [PMID 12928150, 16930657, 20083129, 22260869, 22387748, 23396362 and 2 more]; GSTP1 [PMID 18339423, 18560528, 19515364, 19732952, 20672371, 20933509 and 8 more].
PARP1 has its state changed by GSTT1 [PMID 15826604, 15935803, 19515364, 21967774, 23747713, 25728017 and 2 more]; HAMP [PMID 16460831, 16648237, 31678598]; HBB [PMID 24100277, 29255069]; HBEGF [PMID 19193634, 24100277]; HCAR2 [PMID 14519626, 16168621, 16386710, 16826196, 17387344, 21626648 and 1 more]; HCAR3 [PMID 14519626, 16168621, 16386710, 16826196, 17387344, 21626648 and 1 more]; HECTD4 [PMID 28212632, 29115570]; HFE [PMID 10085150, 12393473, 16823846, 16841247, 16877869, 17047092 and 3 more]; HIF1A [PMID 19289254, 20042640, 25981168, 35248696]; HLA-DRB1 [PMID 10811113, 15126337, 16024610, 17075829]; HLF [PMID 23263486, 31152818]; HMOX1 [PMID 10811113, 12690112, 14519626, 14660655, 15126337, 15198987 and 28 more]; HNF1B [PMID 17309078, 28478229, 32623698]; HNF4G [PMID 23263486, 31152818]; HPGD [PMID 19289254, 19584167]; HRAS [PMID 14971653, 15831465, 15966574, 17301063, 22307971, 24100277]; HSD11B1 [PMID 14976352, 19728331, 21362627, 21453287]; HSD17B1 [PMID 16054388, 18855374, 21732360, 21990073]; HSD17B12 [PMID 16166196, 17280614, 17641292, 21732360, 21990073]; HSD17B2 [PMID 16054388, 21732360, 21990073]; HSD17B4 [PMID 16054388, 21732360, 21990073]; HSD17B7 [PMID 16054388, 21732360, 21990073]; HSF1 [PMID 22496356]; HSPA1A [PMID 19041363, 20840854, 24685774, 31730894, 32061149, 32802178]; HSPA1B [PMID 15966574, 16472982, 16513158, 16799065, 23377617, 24275069 and 5 more].
PARP1 has its state changed by HSPA5 [PMID 16204082, 25246272, 25720493, 27234046]; HSPB1 [PMID 23091618]; HSPD1 [PMID 20351780, 24100277]; HTN3 [PMID 14505808, 15228596, 15876423, 18975018, 18977016, 19557877 and 12 more]; IAPP [PMID 14505808, 15228596, 15876423, 18977016, 19557877, 19815691 and 12 more]; IDH1 [PMID 26951332]; IER5 [PMID 27186303]; IFNA1 [PMID 15896711, 15966574, 15996812, 16005709, 16472982, 16525653 and 20 more]; IFNA13 [PMID 15896711, 15966574, 15996812, 16005709, 16472982, 16525653 and 20 more]; IFNB1 [PMID 16826196, 24100277]; IFNG [PMID 10205001, 10811113, 11161985, 11520904, 11529938, 11907163 and 56 more]; IGF1 [PMID 14505808, 15228596, 15876423, 17309078, 17656051, 18977016 and 27 more]; IGF1R [PMID 23263486, 31152818]; IGF2 [PMID 21732360, 21990073, 24055520]; IL10 [PMID 7582491, 12548226, 19289254]; IL13 [PMID 14505808, 15228596, 15876423, 18977016, 19557877, 19815691 and 12 more]; IL18 [PMID 19561311, 24100277]; IL1A [PMID 1502195, 8218930, 9278552, 10811113, 15126337, 15167967 and 14 more]; IL1B [PMID 1502195, 1515551, 7519435, 7582491, 8903404, 8982730 and 91 more]; IL1F10 [PMID 27187980, 31846791, 35303175]; IL1RN [PMID 27187980, 31846791, 35303175]; IL4 [PMID 10811113, 12115740, 15126337, 16024610, 24100277, 27634759]; IL5 [PMID 10811113, 12797483, 15126337, 16024610, 18206661, 24100277]; IL6 [PMID 12690112, 15966574, 16472982, 16513158, 16799065, 19961840 and 17 more]; IL7R [PMID 35303175].
PARP1 has its state changed by INHBB [PMID 23263486, 31152818]; INS [PMID 2173694, 3511099, 7956951, 8725009, 8895337, 9589670 and 63 more]; ITPK1 [PMID 12925536]; JUN [PMID 24750999]; KCND2 [PMID 17309078, 28478229, 34418280]; KCNQ1 [PMID 27187980, 27281273, 35303175]; KEAP1 [PMID 14660655, 16112521, 21972102, 24036456, 24515801, 26887594]; KHK [PMID 19158351, 24100277]; KLF4 [PMID 14660655, 16112521, 21833590, 24036456, 24515801, 26887594]; KNG1 [PMID 10535458, 10811113, 12672649, 15126337, 16024610]; KRAS [PMID 24045185, 24576621, 27222248]; LAT2 [PMID 24100277, 32587277]; LDHA [PMID 20133848, 24100277]; LDLR [PMID 12107554, 24193513]; LEP [PMID 9312173, 10811113, 10965932, 11342529, 15126337, 15966574 and 14 more]; LGALS1 [PMID 20695460, 24100277]; LGALS3 [PMID 23994248, 24100277, 34894372]; LHB [PMID 8263139, 19394185, 21732360, 21990073, 23433069]; LINC00511 [PMID 34328678]; LPL [PMID 17309078, 20628023, 28478229]; LSS [PMID 21106941, 24124520, 31436044]; LTA; LY96 [PMID 29111459]; MAF [PMID 23263486, 31152818]; MAP1LC3B [PMID 38000454].
PARP1 has its state changed by MAP2K4 [PMID 10075725, 16707465, 24100277]; MAP3K5 [PMID 10075725]; MAPK8 [PMID 10075725, 16407847]; MARVELD1 [PMID 31205918]; MCL1 [PMID 23082001, 24019090, 24924397, 27729209, 32802178]; MCOLN1 [PMID 15966574, 16472982, 16799065, 20864526, 23377617, 24275069 and 5 more]; MCU [PMID 34717963]; MFN2 [PMID 24100277, 24898700]; MIR149 [PMID 27187980, 34331613, 35303175]; MIR155 [PMID 26844784]; MIR15A [PMID 21056550]; MIR16-1 [PMID 21056550]; MIR182 [PMID 15966574, 16472982, 16799065, 22045813, 23377617, 24275069 and 5 more]; MIR183 [PMID 15966574, 16472982, 16799065, 22045813, 23377617, 24275069 and 5 more]; MIR23B [PMID 17309078, 28478229, 34418280]; MIR29A [PMID 36174668]; MIR497 [PMID 21878650, 24100277]; MIR96 [PMID 15966574, 16472982, 16799065, 22045813, 23377617, 24275069 and 5 more]; MLH1 [PMID 15831465]; MPO [PMID 1666626, 14660655, 16112521, 17320762, 19064679, 19360361 and 13 more]; MT1A [PMID 16785314, 19433269, 19515364, 22233731, 22995156, 23741317 and 7 more]; MT1M [PMID 22233731, 29115570]; MT2A [PMID 16402917, 16785314, 19433269, 19433272, 20303360, 21328412 and 12 more]; MT4 [PMID 19515364, 29115570]; MTERF4 [PMID 26102036].
PARP1 has its state changed by MTHFR [PMID 16621645, 16690736, 16728583, 17115185, 17286800, 21869730 and 6 more]; MTOR [PMID 28947240]; MUC1 [PMID 14724571, 15688368, 15970518, 17308071, 18186959, 18404675 and 5 more]; MVK [PMID 21910007, 24073415]; MYC [PMID 12226097, 14660655, 16112521, 17628013, 20620131, 24036456 and 3 more]; MYCN [PMID 30672053]; MYL2 [PMID 28212632, 29115570]; N6AMT1 [PMID 21193388, 29774349]; NAMPT [PMID 20133848, 21732360, 21990073, 23315983, 24100277]; NAT2 [PMID 17309078, 27187980, 28478229, 29681089, 35303175]; NBDY [PMID 15966574, 16472982, 16799065, 23377617, 23720494, 24275069 and 5 more]; NCF1 [PMID 21742780, 24100277]; NCF2 [PMID 22532027, 24100277]; NDRG1 [PMID 28906492]; NFAT5 [PMID 23263486, 31152818]; NFE2L1 [PMID 24100277, 32188015, 33838154]; NFE2L2 [PMID 11287661, 14660655, 16112521, 19608619, 20124447, 21327864 and 18 more]; NGB [PMID 15966574, 16472982, 16799065, 19154338, 23377617, 23508993 and 8 more]; NGFR [PMID 21796402]; NNMT [PMID 14660655, 16112521, 24036456, 24515801, 26887594, 31909875]; NOS1 [PMID 10206825, 10811113, 10956627, 15126337, 16024610, 17098364 and 1 more]; NOS2 [PMID 8975779, 9288130, 9706149, 9743513, 10188978, 10450786 and 64 more]; NOS3 [PMID 10811113, 10956627, 11740345, 12677255, 15126337, 15207323 and 14 more]; NOTCH1 [PMID 30940724]; NOX1 [PMID 22307971, 24100277].
PARP1 has its state changed by NOX4 [PMID 22433871, 24100277, 27286880, 35302183]; NOX5 [PMID 10811113, 15126337, 16024610, 18556569]; NPC1 [PMID 10766178, 11082532, 12780785, 16174794, 22252735, 34963561]; NPM1 [PMID 25242579]; NQO1 [PMID 9343371, 10811113, 14505808, 14660655, 15044633, 15126337 and 26 more]; NR0B2 [PMID 17309078, 22062806, 28478229]; NR1I2 [PMID 17309078, 24204015, 26616219, 28478229]; NR1I3 [PMID 24100277, 32428594]; NR4A1 [PMID 20660371, 24515801]; NRF1 [PMID 21401886, 24100277]; NUPR1 [PMID 16822955, 17309078, 28478229]; ODC1 [PMID 21523861, 24100277]; OGA; OPA1 [PMID 31705926]; OTUB1 [PMID 14660655, 16112521, 24036456, 24515801, 26887594, 35234341]; PAK1 [PMID 12855698, 24100277]; PARK7 [PMID 14660655, 16112521, 18331584, 24036456, 24515801, 26887594]; PDGFA [PMID 19201774, 19289254, 24100277]; PDGFB [PMID 11710721, 21251946, 24100277]; PDGFRB [PMID 14660655, 16112521, 24036456, 24100277, 24515801, 26887594 and 1 more]; PIK3CA [PMID 10811113, 15126337, 16024610, 20453058, 25601987]; PIK3R1 [PMID 24100277, 28836394]; PINK1 [PMID 20547144, 24100277, 30707903]; PKM [PMID 17309078, 22574221, 28478229]; PLA2G5 [PMID 9495842, 10403056, 19540902, 21132278].
PARP1 has its state changed by PLD1 [PMID 14640974, 17640750, 19289254]; PLD2 [PMID 17640750, 19289254]; PLK1 [PMID 26008977]; PNP [PMID 12928150, 19248796, 20083129, 22260869, 22387748, 23396362 and 1 more]; PON1 [PMID 14660655, 16112521, 20079818, 23747713, 24036456, 24515801 and 2 more]; PON2 [PMID 16185677, 17309078, 28478229]; PON3 [PMID 14660655, 16112521, 20079818, 24036456, 24515801, 26887594]; POR [PMID 14505808, 15228596, 15876423, 18977016, 19557877, 19815691 and 16 more]; PPARA [PMID 17309078, 20404010, 28478229]; PPARG [PMID 10811113, 14519626, 15126337, 16024610, 16168621, 16527820 and 9 more]; PPCDC [PMID 15966574, 16472982, 16799065, 23377617, 23720494, 24275069 and 5 more]; PRDX1 [PMID 14505808, 15228596, 15876423, 18977016, 19557877, 19815691 and 13 more]; PRDX3 [PMID 19408305]; PRDX6 [PMID 21166495, 24100277]; PRKAA1 [PMID 10811113, 15126337, 16024610, 16380484, 17916771, 19442239 and 8 more]; PRKAA2 [PMID 20068231, 21145922, 23186163, 23312004, 23382195, 24100277 and 4 more]; PRKAG2 [PMID 23263486, 31152818]; PRKCD [PMID 14505808, 15228596, 15876423, 18977016, 19557877, 19815691 and 12 more]; PRKN [PMID 15198987, 24100277, 28673964, 31926197]; PRL [PMID 2943108, 10811113, 12650681, 15126337, 16024610, 21688280 and 2 more]; PRNP [PMID 14505808, 15228596, 15876423, 17112476, 18977016, 19557877 and 14 more]; PRODH [PMID 16303758, 24100277]; PSEN1 [PMID 15966574, 16472982, 16799065, 21239495, 23377617, 24275069 and 8 more]; PTEN [PMID 16807353, 17684018, 20453058, 24831963, 33806232]; PTGDS [PMID 14519626, 16168621, 16386710, 16826196, 17387344, 21626648 and 2 more].
PARP1 has its state changed by PTGES [PMID 17369862, 19289254, 19428335, 20042640]; PTGES2 [PMID 19289254]; PTGES3 [PMID 24100277, 30204910]; PTGS1 [PMID 10231640, 10718109, 14508638, 14519626, 16168621, 16386710 and 8 more]; PTGS2 [PMID 7575673, 8621535, 8662662, 9266823, 9705326, 10231640 and 57 more]; PTK2 [PMID 18176112, 19561642, 21652541, 24100277]; PTMA [PMID 14660655, 16112521, 19442654, 24036456, 24100277, 24515801 and 1 more]; PTPN11 [PMID 24333736]; PTPN6 [PMID 24333736]; PTPRD [PMID 27187980, 27281273, 35303175]; RAC1 [PMID 10973919, 12719791, 16150460, 17950325, 24100277]; RAD51 [PMID 26397223]; RAF1 [PMID 27222248]; RB1 [PMID 22751436, 25522274]; RBL2 [PMID 15585644]; RBP4 [PMID 17309078, 28478229, 31228551]; RDH10 [PMID 14519626, 16168621, 16826196, 16982809, 17387344, 21626648 and 1 more]; RETN [PMID 14671216, 17309078, 28478229]; RFK [PMID 14660655, 16112521, 21308351, 24036456, 24515801, 26887594]; RIPK1 [PMID 21362627]; RIPK3 [PMID 25939952]; RNASEL [PMID 17309078, 24651439, 28478229]; RNF7 [PMID 17240529, 24100277]; RPE65 [PMID 16026160, 16828753, 17868371, 25331497]; S100A11 [PMID 25940438].
PARP1 has its state changed by S100A7 [PMID 18194266, 24100277]; S100B [PMID 16376947, 17103373, 24100277]; SCO1 [PMID 21563821, 23033007, 29115570]; SCO2 [PMID 21563821, 23033007, 23345593, 29115570]; SDR16C5 [PMID 14519626, 16168621, 16826196, 17387344, 21626648, 25331497 and 2 more]; SELENBP1 [PMID 23033007, 23720494, 29115570]; SELENOK [PMID 16962588, 24100277]; SELENOP [PMID 21967774, 29115570]; SFMBT1 [PMID 23263486, 31152818]; SFN [PMID 26894857]; SFRP5 [PMID 24100277, 28834606]; SGK2 [PMID 17309078, 24204015, 28478229]; SIRT1 [PMID 19289254, 20844277, 23257246, 28478229]; SIRT3 [PMID 24100277, 27125970]; SIRT6 [PMID 14505808, 15228596, 15876423, 18977016, 19557877, 19815691 and 12 more]; SIRT7 [PMID 34272796]; SLC11A2 [PMID 12220667, 12388109, 15966574, 16039939, 16472982, 16785314 and 25 more]; SLC16A1 [PMID 17431121, 19023563]; SLC18A2 [PMID 15198987, 17603292, 18533268, 19410601, 22987761, 23377617 and 1 more]; SLC19A1 [PMID 16728583, 16750224, 16900951, 17286800, 17325736, 24967384 and 2 more]; SLC19A3 [PMID 20946892, 24806433, 24875324, 25232110, 26102036, 26528626 and 3 more]; SLC22A1 [PMID 9260930, 11388889, 12110607, 12168845, 12874837, 14625852 and 49 more]; SLC22A12 [PMID 14694169, 20639259, 21272127, 21449597, 31152818, 33007874]; SLC22A2 [PMID 9260930, 12110607, 16006492, 16141367, 16243822, 17220237 and 17 more]; SLC22A23 [PMID 20946892, 24806433, 24875324, 25232110, 26102036, 28597291 and 2 more].
PARP1 has its state changed by SLC22A3 [PMID 9830022, 10966924, 12110607, 12411423, 15198987, 16141367 and 18 more]; SLC22A4 [PMID 10704466, 10766178, 15555623, 15557793, 15585644, 15870702 and 47 more]; SLC22A5 [PMID 10704466, 10766178, 15555623, 15557793, 15585644, 15870702 and 47 more]; SLC22A6 [PMID 11532860, 12388633, 12472777, 12663503, 12791511, 15804060 and 18 more]; SLC22A7 [PMID 12065749, 15901346, 16006492, 17286800, 19723537, 24967384 and 1 more]; SLC22A8 [PMID 12791511, 15319347, 16006492, 16098483, 16291876, 17286800 and 9 more]; SLC22A9 [PMID 11532860, 12388633, 12663503, 15804060, 15812552, 17873517 and 2 more]; SLC23A1 [PMID 16407847, 17301063, 20519558, 22678527]; SLC23A2 [PMID 16407847, 17301063, 22678527]; SLC29A1 [PMID 15770523, 16868479, 17146438, 17695509, 18383843, 18992248 and 1 more]; SLC29A4 [PMID 10704466, 10766178, 15198987, 15555623, 15557793, 15585644 and 58 more]; SLC2A1 [PMID 2173694, 10382944, 10477740, 10648417, 10850458, 11146441 and 56 more]; SLC2A9 [PMID 18327256, 18327257, 22132990, 31152818]; SLC30A1 [PMID 15966574, 16472982, 16799065, 18615482, 23377617, 24275069 and 5 more]; SLC30A10 [PMID 22926781, 24576911, 26628504, 28860195, 29115570]; SLC30A2 [PMID 15966574, 16472982, 16799065, 17065149, 17126599, 17349999 and 9 more]; SLC30A3 [PMID 15966574, 16472982, 16799065, 17349999, 23377617, 24275069 and 5 more]; SLC30A5 [PMID 15966574, 16472982, 16799065, 17234632, 23377617, 24275069 and 5 more]; SLC30A8 [PMID 15966574, 16472982, 16799065, 16984975, 23377617, 24275069 and 5 more]; SLC31A1 [PMID 15496615, 15634647, 15996812, 16009487, 16243822, 16545138 and 37 more]; SLC31A2 [PMID 23033007, 24522273, 29115570]; SLC39A1 [PMID 11301334, 12888280, 14525987, 15322118, 15966574, 16472982 and 10 more]; SLC39A14 [PMID 16785314, 19433269, 23741317, 24576911, 25643798, 27658547 and 7 more]; SLC39A2 [PMID 14660655, 16112521, 18385089, 24036456, 24515801, 26887594]; SLC39A4 [PMID 12801924, 14709598, 15322118, 15966574, 16472982, 16799065 and 9 more].
PARP1 has its state changed by SLC39A6 [PMID 12839489, 15966574, 16472982, 16799065, 17126599, 18272141 and 7 more]; SLC39A8 [PMID 15966574, 16472982, 16785314, 16799065, 18390834, 18556457 and 29 more]; SLC3A2 [PMID 28786956, 29115570]; SLC40A1 [PMID 22178646, 29115570]; SLC45A4 [PMID 14505808, 15228596, 15876423, 18977016, 19557877, 19815691 and 12 more]; SLC46A1 [PMID 17286800, 21879757, 24967384, 30502384]; SLC47A1 [PMID 16243822, 16785314, 19172157, 19433269, 19728331, 20946892 and 18 more]; SLC47A2 [PMID 16785314, 19433269, 20946892, 22419765, 23741317, 24001450 and 15 more]; SLC4A7 [PMID 17687451, 29115570]; SLC5A1 [PMID 17309078, 23927891, 28478229]; SLC6A2 [PMID 20946892, 24806433, 24841869, 24875324, 25232110, 26102036 and 3 more]; SLC6A3 [PMID 11027249, 11719704, 15198987, 16005927, 17250655, 17603292 and 26 more]; SLC7A11 [PMID 14660655, 16112521, 24036456, 24515801, 26887594, 35234341]; SLC7A7 [PMID 10811113, 11544277, 15126337, 16024610]; SLC8A1 [PMID 10329968, 25549802, 29115570]; SLC9A1 [PMID 10704466, 10766178, 15555623, 15557793, 15585644, 15870702 and 43 more]; SLCO1A2 [PMID 12168845, 12874837, 14625852, 14688022, 15741050, 16702441 and 33 more]; SLCO1B1 [PMID 12168845, 12663503, 12874837, 14625852, 14660655, 14688022 and 67 more]; SLCO1B3 [PMID 12168845, 12663503, 12874837, 14625852, 14688022, 15741050 and 50 more]; SLCO2A1 [PMID 12168845, 12874837, 14625852, 14688022, 15741050, 17548900 and 29 more]; SLCO2B1 [PMID 12168845, 12663503, 12874837, 14625852, 14688022, 15741050 and 40 more]; SLCO5A1 [PMID 12168845, 12874837, 14625852, 14688022, 15741050, 17548900 and 29 more]; SMIM1 [PMID 23033007, 23720494, 29115570]; SMOX [PMID 17320762, 19596284, 23707493, 29964147, 31639409]; SNCA [PMID 14505808, 14660655, 15198987, 15228596, 15234109, 15876423 and 37 more].
PARP1 has its state changed by SND1 [PMID 25940438]; SOD1 [PMID 8824885, 10811113, 12489993, 14505808, 15126337, 15228596 and 20 more]; SOD2 [PMID 10464329, 10811113, 11297530, 11929863, 12031898, 12361705 and 60 more]; SP1 [PMID 16785314, 18556457, 18703135, 18850067, 21420465, 21544200 and 5 more]; SQSTM1 [PMID 25939952, 38000454]; SRC [PMID 10811113, 15126337, 16024610, 18296501, 34762994]; STAT3 [PMID 33798506]; STC1 [PMID 23263486, 24100277, 25370841, 31152818]; STIM1 [PMID 24953315, 29115570]; STK11 [PMID 24045185, 36843289]; STK17A [PMID 21489989, 24100277]; SULT1E1 [PMID 21732360, 21990073]; TAB2 [PMID 27187980, 35303175]; TF [PMID 1375080, 2308257, 8782865, 11335103, 16988841, 29115570 and 1 more]; TFRC [PMID 17091493, 17101452, 24964743, 31678598, 34648132]; TGFB1 [PMID 11260395, 11710721, 14660655, 14732287, 16112521, 16242776 and 15 more]; TGIF1 [PMID 25791921]; TH [PMID 10661506, 15198987, 17603292, 19410601, 19815691, 21310168 and 2 more]; THBS1 [PMID 16962673]; THPO [PMID 20523355, 24100277]; TIMELESS [PMID 36435412]; TMEM171 [PMID 23263486, 31152818]; TMPRSS6 [PMID 19820698, 19820699, 31678598]; TNF [PMID 1515551, 1993070, 7532385, 7534305, 7956951, 9176145 and 116 more]; TNFRSF10A [PMID 20605676].
PARP1 has its state changed by TNFRSF10B [PMID 15572759, 17510429, 20605676, 21362627, 26544897, 30817944 and 1 more]; TNFSF10 [PMID 11750847, 12780785, 12902978, 15572759, 15896711, 15996812 and 34 more]; TP53 [PMID 12967322, 14660655, 15059885, 15572374, 15880691, 16112521 and 19 more]; TP53BP1 [PMID 25522274]; TP63 [PMID 25667043]; TRAP1 [PMID 15198987, 16927372, 17603292, 19410601, 22319455, 22987761 and 2 more]; TRIM46 [PMID 23263486, 31152818]; TRPC1 [PMID 24953315, 29115570]; TRPM7 [PMID 15966574, 16472982, 16785314, 16799065, 19433269, 23377617 and 14 more]; TRPV1 [PMID 26599707, 27187980, 35303175]; TRPV5 [PMID 15966574, 16472982, 16785314, 16799065, 19433269, 23377617 and 13 more]; TRPV6 [PMID 15966574, 16472982, 16785314, 16799065, 19433269, 21146870 and 14 more]; TWIST1 [PMID 30171258]; TXN [PMID 17654042, 20812253, 24100277]; TXNRD1 [PMID 24100277, 29416738]; TYMP [PMID 15492279, 15907805]; TYR [PMID 14660655, 16112521, 20685355, 24036456, 24100277, 24515801 and 1 more]; UBE2E2 [PMID 27187980, 27281273, 35303175]; UBE2Q2 [PMID 23263486, 31152818]; UCP2 [PMID 12858170, 24100277]; UGT1A10 [PMID 24784839]; UGT1A9 [PMID 24784839]; UOX [PMID 16313266, 31152818]; UROD [PMID 21270338, 24100277]; USP39 [PMID 24100277, 34822033].